ELOVL6
Type: protein
Organism: Homo sapiens
Identifier: Q9H5J4
Protein name: Very long chain fatty acid elongase 6

Curated causal relations that act on it:
1. MLXIPL (Carbohydrate-responsive element-binding protein) increases the expression of ELOVL6 by transcriptional regulation.
  Evidence (PMID 27524233; Homo sapiens, Hep-G2 cell): In this study, we clearly show that mouse and human Elovl6 are direct targets of ChREBP.
2. SREBF1 (Sterol regulatory element-binding protein 1) increases the expression of ELOVL6 by transcriptional regulation.
  Evidence (PMID 18226595; Homo sapiens, Hep-G2 cell): These data demonstrated that Elovl-6 is regulated directly and primarily by SREBP-1c.